MNXR192730: reaction in the MetaNetX namespace

Reaction: Aryl-carrier protein + Petrobactin = 3,4-Dihydroxybenzoyl-[aryl-carrier protein] + N(1)-(3,4-dihydroxybenzoyl)-N(8),N'(8)-citryl-bis(spermidine)
Not balanced or not checked.
Compounds:
- Aryl-carrier protein (MNXM1133732; keggC:C20665), H4S*, charge 0, SMILES [H]S[*]([H])([H])[H]
- Petrobactin (MNXM20400; keggC:C22273), C34H50N6O11, charge 0, SMILES O=C(CC(O)(CC(=O)NCCCCNCCCNC(=O)C1=CC=C(O)C(O)=C1)C(=O)O)NCCCCNCCCNC(=O)C1=CC=C(O)C(O)=C1
- 3,4-Dihydroxybenzoyl-[aryl-carrier protein] (MNXM1133733; keggC:C20883), C7H5O3S*, charge 0, SMILES [*]SC(=O)C1=CC(O)=C(O)C=C1
- N(1)-(3,4-dihydroxybenzoyl)-N(8),N'(8)-citryl-bis(spermidine) (MNXM8926; chebi:149594), C27H48N6O8, charge 2, SMILES [NH3+]CCC[NH2+]CCCCNC(=O)CC(O)(CC(=O)NCCCC[NH2+]CCCNC(=O)C1=CC=C(O)C(O)=C1)C(=O)[O-]

The same reaction in each source database:
- KEGG R12601: N1-(3,4-Dihydroxybenzoyl)-N8,N'8-citryl-bis(spermidine) + 3,4-Dihydroxybenzoyl-[aryl-carrier protein] <=> Petrobactin + Aryl-carrier protein
